Text mining of the figure suggests these Homo sapiens genes: C1QB, C1R, C1QA, C1QC, C1S, C2, C3, PPL

Caption: The overall experimental workflow applied in this study. Following establishing SARS-CoV as the closest relative of 2019-nCoV through whole-genome alignment (1000 bootstrap tests), the microarray datasets related to SARS-CoV infection and four COVID-19 complications (i.e. SARS, PNA, SHOB and DRA) were retrieved and analyzed to identify differentially expressed genes (DEGs). Herein, Limma R package was employed where logFC≥|1| was used to distinguish differential expression, and adjusted P-value ≤0.05 was set as cutoff for statistical significance. Then, the DEGs from SARS-CoV infection were subjected to validation with gold-standard databases (i.e. OMIM disease, OMIM expanded and dbGaP) for comorbidity and risk factor assessment followed by comparative analysis with the disease datasets. Finally, we used the shared DEGs for network-based interactome analysis and functional enrichments in terms of protein–protein interactions (PPI confidence cutoff = 980), gene–biomarker associations (DC≥5 and BC≥35) and protein–chemical interactions (DC≥20 and BC≥20). For pathway analysis, we considered BioCarta (2016), Reactome (2016), KEGG (human; 2019) and WikiPathways (human; 2019) databases, while Biological Process (2018), Molecular Function (2018) and Human Phenotype Ontology databases were used for gene ontological evaluation. In both cases, adjusted P-value ≤0.05 was considered as significant.
Paper: Pathogenetic profiling of COVID-19 and SARS-like viruses. Zulkar Nain, et al. Brief Bioinform. 2020 Aug 11 :bbaa173. PMC7454314, F1
Pathway figure: Overall experimental workflow applied in this study
